1,2-alpha-L-fucosidase
EC 3.2.1.63
Class: Hydrolases > Glycosylases > Glycosidases, i.e. enzymes that hydrolyse O- and S-glycosyl compounds
Systematic name: 2-alpha-L-fucopyranosyl-beta-D-galactoside fucohydrolase
Also called: almond emulsin fucosidase; alpha-(1->2)-L-fucosidase

Reaction
methyl-2-alpha-L-fucopyranosyl-beta-D-galactoside + H2O = L-fucose + methyl beta-D-galactoside

Reactions in KEGG
G10523 + H2O <=> L-Fucose + Methyl beta-D-galactoside (R06118)
Methyl-2-alpha-L-fucopyranosyl-beta-D-galactoside + H2O <=> L-Fucose + Methyl beta-D-galactoside (R04270)

Substrates
methyl-2-alpha-L-fucopyranosyl-beta-D-galactoside; H2O

Products
L-fucose; methyl beta-D-galactoside

Comment
Highly specific for non-reducing terminal L-fucose residues linked to D-galactose residues by a 1,2-alpha-linkage. Not identical with EC 3.2.1.111 1,3-alpha-L-fucosidase.

History
EC 3.2.1.63 created 1972

References
Bahl OP. Glycosidases of aspergillus niger. II. Purification and general properties of 1,2-alpha-L-fucosidase. J Biol Chem 245:299-304 (1970) PMID:5460888
Ogata-Arakawa M et al. alpha-L-fucosidases from almond emulsin: characterization of the two enzymes with different specificities. Arch Biochem Biophys 181:353-8 (1977) PMID:18111
Reglero A and Cabezas JA. Glycosidases of molluscs. Purification and properties of alpha-L-fucosidase from Chamelea gallina L. Eur J Biochem 66:379-87 (1976) PMID:7458
